# Batf3 (basic leucine zipper transcription factor, ATF-like 3)

Organism: Mus musculus
Source: TRRUST v2
Content: regulatory links found by sentence-based text mining and checked by hand

Activated targets (1):
- Irf8 (interferon regulatory factor 8): PMID 26054719
